# ANXA6
Organism: Homo sapiens
Protein name: Annexin A6

Ligands in cell-cell communication lists:
GMFB (Glia maturation factor beta): listed by NicheNet v1; predicted
NAMPT (Nicotinamide phosphoribosyltransferase): listed by NicheNet v1; predicted